Compound: 5'-Butyrylphosphouridine
KEGG compound C06436

Properties:
  Formula: C13H19N2O10P
  Exact mass: 394.0777
  Mol weight: 394.27

Cross-references:
  PubChem: 8670
  ChEBI: 1957
  NIKKAJI: J2.767.315E
